MNXR178857: TRANS-RXNAVI-26524.ce.brachyexp.CPD-10730_CPD-10730

Reaction: PMF (MNXM01) [side 1] + beta-L-fructofuranose (MNXM44128) [side 1] = PMF (MNXM01) [side 2] + beta-L-fructofuranose (MNXM44128) [side 2]
Mass and charge balanced. Transport between compartments.

The same reaction in each source database:
- ModelSEED rxn29570 (TRANS-RXNAVI-26524.ce.brachyexp.CPD-10730_CPD-10730): H+ [outside] + beta-L-fructofuranose [outside] = H+ [inside] + beta-L-fructofuranose [inside]
